Organism: Staphylococcus aureus

Member: N-acetylglucosaminyldiphosphoundecaprenol N-acetyl-beta-D-mannosaminyltransferase, gene tarA, UniProt Q9LC45, EC 2.4.1.187
  UDP-N-acetyl-alpha-D-mannosamine + N-acetyl-alpha-D-glucosaminyl-di-trans,octa-cis-undecaprenyl diphosphate = N-acetyl-beta-D-mannosaminyl-(1->4)-N-acetyl-alpha-D-glucosaminyl di-trans,octa-cis-undecaprenyl diphosphate + UDP + H(+) [RHEA:16053]
  Evidence for the pathway: curator inference

Pathway: poly(ribitol phosphate) teichoic acid biosynthesis (cell wall biogenesis) in Staphylococcus aureus.
